3-oxoacyl-[acyl-carrier-protein] reductase (fabG); also called 3-ketoacyl-acyl carrier protein reductase

Organism: Pseudomonas aeruginosa PAO1
General function: Involved in 3-oxoacyl-[acyl-carrier-protein] reductase (NADPH) activity
Specific function: (3R)-3-hydroxyacyl-[acyl-carrier-protein] + NADP(+) = 3-oxoacyl-[acyl-carrier-protein] + NADPH

Reactions
(3R)-3-Hydroxybutanoyl-[acyl-carrier protein] + NADP <=> Acetoacetyl-[acp] + NADPH + Hydrogen ion
(3R)-3-Hydroxydecanoyl-[acyl-carrier protein] + NADP <=> 3-Oxodecanoyl-[acp] + NADPH
(3R)-3-Hydroxyoctanoyl-[acyl-carrier protein] + NADP <=> 3-Oxooctanoyl-[acp] + NADPH + Hydrogen ion
(3R)-3-Hydroxypalmitoyl-[acyl-carrier protein] + NADP <=> 3-Oxohexadecanoyl-[acp] + NADPH + Hydrogen ion
(3R)-3-Hydroxytetradecanoyl-[acyl-carrier protein] + NADP <=> 3-Oxotetradecanoyl-[acp] + NADPH + Hydrogen ion
(R)-3-Hydroxyhexanoyl-[acp] + NADP <=> 3-Oxohexanoyl-[acp] + NADPH + Hydrogen ion
(R)-3-Hydroxydodecanoyl-[acp] + NADP <=> 3-Oxododecanoyl-[acp] + NADPH + Hydrogen ion
3-Oxooctadecanoyl-CoA + NADPH + Hydrogen ion <=> 3-Hydroxyoctadecanoyl-CoA + NADP
3-Oxostearoyl-[acp] + NADPH + Hydrogen ion <=> 3-Hydroxyoctadecanoyl-[acp] + NADP
3-Ketoglutaryl-[acp] methyl ester + NADPH + Hydrogen ion => NADP + a 3R-hydroxyglutaryl-[acp] methyl ester
3-Ketopimeloyl-[acp] methyl ester + NADPH + Hydrogen ion => NADP + 3-Hydroxypimeloyl-[acp] methyl ester
3-oxo-cis-?5-dodecenoyl-[acp]? + Hydrogen ion + NADPH => 3R-hydroxy cis ?9-hexadecenoyl-[acp] + NADP
a 3-oxo-cis-?7-tetradecenoyl-[acp]? + Hydrogen ion + NADPH => a 3R-hydroxy cis ?7-tetradecenoyl-[acp] + NADP
3-oxo-cis-?9-hexadecenoyl-[acp]? + Hydrogen ion + NADPH => NADP + 3R-hydroxy cis ?9-hexadecenoyl-[acp]
3-oxo-cis-vaccenoyl-[acp]? + Hydrogen ion + NADPH => NADP + (R)-3-hydroxy-cis-vaccenoyl-[acp]
3-oxoacyl-[acp]? + Hydrogen ion + NADPH => NADP + (3R)-3-hydroxyacyl-[acyl-carrier protein]
acetoacetyl-[acp] + Hydrogen ion + NADPH => NADP + (R)-3-hydroxybutanoyl-[acp]
3-oxo-hexanoyl-[acp]? + Hydrogen ion + NADPH => (R)-3-hydroxyhexanoyl-[acp] + NADP
3-oxo-octanoyl-[acp]? + Hydrogen ion + NADPH => NADP + (R)-3-hydroxyoctanoyl-[acp]
3-oxo-decanoyl-[acp]? + Hydrogen ion + NADPH => NADP + an (R)-3-hydroxydecanoyl-[acp]?
3-oxo-dodecanoyl-[acp]? + Hydrogen ion + NADPH => NADP + (R)-3-hydroxydodecanoyl-[acp]
3-oxo-myristoyl-[acp]? + Hydrogen ion + NADPH => NADP + (3R)-3-hydroxymyristoyl-[acp]
3-oxo-palmitoyl-[acp]? + Hydrogen ion + NADPH => NADP + (R)-3-hydroxypalmitoyl-[acp]
3-oxo-cis-?5-dodecenoyl-[acp]? + Hydrogen ion + NADPH => NADP + a (3R)-hydroxy cis ?5-dodecenoyl-[acp]
3 -oxo-cis-dodec-5-enoyl-[acyl-carrier protein] + Hydrogen ion + NADPH => (R)-3-hydroxy-cis-dodec-5-enoyl-[acyl-carrier protein] + NADP
3 -oxo-cis-myristol-7-eoyl-[acyl-carrier protein] + Hydrogen ion + NADPH => (R)-3-hydroxy-cis-myristol-7-eoyl-[acyl-carrier protein] + NADP
3 -oxo-cis-palm-9-eoyl-[acyl-carrier protein] + Hydrogen ion + NADPH => (R)-3-hydroxy-cis-palm-9-eoyl-[acyl-carrier protein] + NADP
3 -oxo-cis-vacc-11-enoyl-[acyl-carrier protein] + Hydrogen ion + NADPH => (R)-3-hydroxy-cis-vacc-11-enoyl-[acyl-carrier protein] + NADP
3 -Oxodecanoyl-[acyl-carrier protein] + Hydrogen ion + NADPH <=> (R)-3-Hydroxydecanoyl-[acyl-carrier protein] + NADP
3 -Oxododecanoyl-[acyl-carrier protein] + Hydrogen ion + NADPH <=> (R)-3-Hydroxydodecanoyl-[acyl-carrier protein] + NADP
3 -Oxohexadecanoyl-[acyl-carrier protein] + Hydrogen ion + NADPH <=> R-3-hydroxypalmitoyl-[acyl-carrier protein] + NADP
3 -Oxohexanoyl-[acyl-carrier protein] + Hydrogen ion + NADPH <=> (R)-3-Hydroxyhexanoyl-[acyl-carrier protein] + NADP
3 -Oxooctadecanoyl-[acyl-carrier protein] + Hydrogen ion + NADPH <=> (R)-3-Hydroxyoctadecanoyl-[acyl-carrier protein] + NADP
3 -Oxooctanoyl-[acyl-carrier protein] + Hydrogen ion + NADPH <=> (R)-3-Hydroxyoctanoyl-[acyl-carrier protein] + NADP
3 -Oxotetradecanoyl-[acyl-carrier protein] + Hydrogen ion + NADPH <=> (R)-3-Hydroxytetradecanoyl-[acyl-carrier protein] + NADP
Acetoacetyl-ACP + Hydrogen ion + NADPH <=> (3R)-3-Hydroxyacyl-[acyl-carrier protein] + NADP
Hydrogen ion + NADPH + 3 -Oxo-glutaryl-[acyl-carrier protein] methyl ester => 3 -Hydroxyglutaryl-[acyl-carrier protein] methyl ester + NADP
Hydrogen ion + NADPH + 3 -Oxo-pimeloyl-[acyl-carrier protein] methyl ester => 3 -Hydroxypimeloyl-[acyl-carrier protein] methyl ester + NADP
(3R)-3-hydroxyacyl-[acyl-carrier-protein] + NADP => 3-oxoacyl-[acyl-carrier-protein] + NADPH
PAMDB110539 => PAMDB110541
3 -Oxodecanoyl-[acyl-carrier protein] + Hydrogen ion + NADPH <=> (R)-3-Hydroxydecanoyl-[acyl-carrier protei